MNXR204348: reaction in the MetaNetX namespace

Reaction: 14,15-EET [side 1] + H(+) [side 2] + ADP [side 2] + phosphate [side 2] = 14,15-EET [side 2] + ATP [side 2] + H2O [side 2]
Mass and charge balanced. Transport between compartments.

The same reaction in each source database:
- VMH C14771ATP: Water [cytosol] + ATP [cytosol] + 14,15-EET [cytosol] => h [cytosol] + ADP [cytosol] + hydrogenphosphate [cytosol] + 14,15-EET [extracellular]
